linoleoyl ethanolamide (cpd26616) in ModelSEED biochemistry

formula C20H37NO2, charge 0, mass 323.0; SMILES CCCCC/C=C\C/C=C\CCCCCCCC(=O)NCCO; InChIKey KQXDGUVSAAQARU-HZJYTTRNSA-N

Synonyms: (9Z,12Z)-N-(2-Hydroxyethyl)octadeca-9,12-dien-1-amide; (9Z,12Z)-N-(2-hydroxyethyl)octadeca-9,12-dienamide; Anandamide (18:2, n-6); Linoleamide MEA; Linoleic ethanolamide; Linoleoyl monoethanolamide; Monoethanolamine linoleic acid amide; N-(2-Hydroxyethyl)-9,12-octadecadienamide

MetaCyc CPD6666-4; ChEBI 64032

Formed in:
- H2O + an N-linoleoyl-phosphatidylethanolamine <=> H+ + linoleoyl ethanolamide + L-PHOSPHATIDATE (rxn59271)
Consumed in:
- H2O + linoleoyl ethanolamide <=> Aminoethanol + Linoleate (rxn50407)